RSL1D1 (Homo sapiens): relations recorded in Comparative Toxicogenomics Database
This database curates links between chemicals and genes. Its gene-to-gene pairs are inferred by rule, often only because both genes are linked to the same chemical, so the cited papers may not show a direct effect.

RSL1D1 has its expression controlled by FGF2 [PMID 37664457]; INS [PMID 28628672]; NOG [PMID 27188386].
RSL1D1 has its state changed by OGA.
RSL1D1 is affected by (-)-demecolcine [PMID 23649840]; 3-isobutyl-1-methyl-7H-xanthine [PMID 28628672]; 4,4'-sulfonyldiphenol [PMID 28628672]; Arsenic Trioxide [PMID 15761015]; FR900359 [PMID 37730182]; Lactic Acid [PMID 30851411]; Silver [PMID 26014281]; Zinc deficiency [PMID 18593933]; acrolein [PMID 32699268, 32845096]; aflatoxin B1 [PMID 21641981, 27153756]; all-trans-retinoic acid [PMID 33167477]; alpha-pinene [PMID 32699268]; amphotericin B [PMID 28534445]; belinostat [PMID 27188386]; benzo[a]pyrene [PMID 20106945, 21632981, 22228805, 27901495]; benzo[a]pyrene diol epoxide I [PMID 19150397, 26238291]; bisphenol A [PMID 30903817, 34186270, 37567409]; bisphenol F [PMID 34186270]; bleomycin A5 [PMID 21040473]; cadmium dichloride [PMID 25596134]; caffeine [PMID 35688186]; chloroacetaldehyde [PMID 25596134]; cidofovir anhydrous [PMID 25596134]; cisplatin [PMID 25596134]; copper(II) sulfate [PMID 19549813].
RSL1D1 is affected by coumarin [PMID 35688186]; cyclosporin A [PMID 20106945, 25562108, 25596134]; deoxynivalenol [PMID 24247028, 35307453]; dexamethasone [PMID 28628672]; dioxygen [PMID 25596134]; dorsomorphin [PMID 27188386]; doxorubicin [PMID 29803840]; enzyme inhibitor [PMID 23301498]; formaldehyde [PMID 23649840]; ibuprofen [PMID 25596134]; indometacin [PMID 28628672]; ivermectin [PMID 32959892]; methyl methanesulfonate [PMID 23649840]; ozone [PMID 32699268, 32845096]; phenobarbital [PMID 19159669]; potassium chromate [PMID 22714537]; quercetin [PMID 21632981]; quinolin-8-ol [PMID 21632981]; ribonucleotide; tert-butyl hydroperoxide [PMID 29432895]; testosterone enanthate [PMID 17440010]; thapsigargin [PMID 24247028]; valproic acid [PMID 19101580, 23179753]; volatile organic compound [PMID 32699268].